Pyrimidine Nucleotide De Novo Biosynthesis (MetaCyc pathway class)

ModelSEED biochemistry holds 39 reactions in this class.

Broader classes: Pyrimidine Nucleotide Biosynthesis; Nucleoside and Nucleotide Biosynthesis

Narrower classes: Pyrimidine Deoxyribonucleotide De Novo Biosynthesis; Pyrimidine Ribonucleotide De Novo Biosynthesis; UMP Biosynthesis

Pathways whose reactions all fall in this class (11):
- pyrimidine deoxyribonucleotides de novo biosynthesis I (10 reactions)
- pyrimidine deoxyribonucleotides de novo biosynthesis II (10 reactions)
- pyrimidine deoxyribonucleotides de novo biosynthesis III (10 reactions)
- pyrimidine deoxyribonucleotides de novo biosynthesis IV (8 reactions)
- superpathway of pyrimidine deoxyribonucleotides de novo biosynthesis (25 reactions)
- superpathway of pyrimidine deoxyribonucleotides de novo biosynthesis (E. coli) (18 reactions)
- superpathway of pyrimidine ribonucleotides de novo biosynthesis (15 reactions)
- UMP biosynthesis I (12 reactions)
- UMP biosynthesis II (8 reactions)
- UMP biosynthesis III (7 reactions)
- UTP and CTP de novo biosynthesis (3 reactions)